MNXR141533: beta-glucosidase

Reaction: beta-D-glucose (MNXM1364060) + apigenin (MNXM879) = apigenin 7-O-beta-D-glucoside (MNXM2794) + H2O (WATER)
Mass and charge balanced.
Compounds:
- beta-D-glucose (MNXM1364060; chebi:15903), C6H12O6, charge 0, SMILES OC[C@H]1O[C@@H](O)[C@H](O)[C@@H](O)[C@@H]1O
- apigenin (MNXM879; chebi:58470), C15H9O5, charge -1, SMILES O=C1C=C(C2=CC=C(O)C=C2)OC2=C1C(O)=CC([O-])=C2
- apigenin 7-O-beta-D-glucoside (MNXM2794; chebi:77722), C21H19O10, charge -1, SMILES O=C1C=C(C2=CC=C(O)C=C2)OC2=C1C([O-])=CC(O[C@@H]1O[C@H](CO)[C@@H](O)[C@H](O)[C@H]1O)=C2
- H2O (WATER; mnx:WATER), H2O, charge 0, SMILES [H]O[H]
EC numbers: 3.2.1.21 (beta-glucosidase)

The same reaction in each source database:
- Rhea 69679: apigenin 7-O-beta-D-glucoside + H2O = apigenin + beta-D-glucose
- SABIO-RK 12345: H2O + 7-O-beta-D-Glucosyl-5,7,4'-trihydroxyflavone = beta-D-Glucose + Apigenin
